Relations of Homo sapiens LINC00604 in Comparative Toxicogenomics Database, through Pathway Commons

LINC00604 is affected by S-(1,2-dichlorovinyl)-L-cysteine [PMID 35811015]; lipopolysaccharide [PMID 35811015].